2-(1,3-benzodioxol-5-yl)-N-(5-methyl-4-(1-(2-methylbenzoyl)-2,3-dihydroindol-5-yl)-1,3-thiazol-2-yl)acetamide
Sus scrofa, Comparative Toxicogenomics Database, MeSH C000730419

Interactions in context:
- 2-(1,3-benzodioxol-5-yl)-N-(5-methyl-4-(1-(2-methylbenzoyl)-2,3-dihydroindol-5-yl)-1,3-thiazol-2-yl)acetamide inhibits the reaction [evodiamine inhibits the reaction [T-2 Toxin results in increased expression of CASP1 protein]] (PMID 39305878)
- 2-(1,3-benzodioxol-5-yl)-N-(5-methyl-4-(1-(2-methylbenzoyl)-2,3-dihydroindol-5-yl)-1,3-thiazol-2-yl)acetamide inhibits the reaction [evodiamine inhibits the reaction [T-2 Toxin results in decreased expression of CLDN1 protein]] (PMID 39305878)
- 2-(1,3-benzodioxol-5-yl)-N-(5-methyl-4-(1-(2-methylbenzoyl)-2,3-dihydroindol-5-yl)-1,3-thiazol-2-yl)acetamide inhibits the reaction [evodiamine inhibits the reaction [T-2 Toxin results in increased expression of GSDMD protein]] (PMID 39305878)
- 2-(1,3-benzodioxol-5-yl)-N-(5-methyl-4-(1-(2-methylbenzoyl)-2,3-dihydroindol-5-yl)-1,3-thiazol-2-yl)acetamide inhibits the reaction [evodiamine inhibits the reaction [T-2 Toxin results in decreased expression of KEAP1 protein]] (PMID 39305878)
- 2-(1,3-benzodioxol-5-yl)-N-(5-methyl-4-(1-(2-methylbenzoyl)-2,3-dihydroindol-5-yl)-1,3-thiazol-2-yl)acetamide affects the reaction [evodiamine affects the reaction [T-2 Toxin affects the localization of NFE2L2 protein]] (PMID 39305878)
- 2-(1,3-benzodioxol-5-yl)-N-(5-methyl-4-(1-(2-methylbenzoyl)-2,3-dihydroindol-5-yl)-1,3-thiazol-2-yl)acetamide inhibits the reaction [evodiamine inhibits the reaction [T-2 Toxin results in increased expression of NLRP3 protein]] (PMID 39305878)
- 2-(1,3-benzodioxol-5-yl)-N-(5-methyl-4-(1-(2-methylbenzoyl)-2,3-dihydroindol-5-yl)-1,3-thiazol-2-yl)acetamide inhibits the reaction [evodiamine inhibits the reaction [T-2 Toxin results in decreased expression of OCLN protein]] (PMID 39305878)
- 2-(1,3-benzodioxol-5-yl)-N-(5-methyl-4-(1-(2-methylbenzoyl)-2,3-dihydroindol-5-yl)-1,3-thiazol-2-yl)acetamide affects the reaction [evodiamine affects the reaction [T-2 Toxin affects the localization of RELA protein]] (PMID 39305878)
- 2-(1,3-benzodioxol-5-yl)-N-(5-methyl-4-(1-(2-methylbenzoyl)-2,3-dihydroindol-5-yl)-1,3-thiazol-2-yl)acetamide inhibits the reaction [evodiamine inhibits the reaction [T-2 Toxin results in increased phosphorylation of RELA protein]] (PMID 39305878)
- 2-(1,3-benzodioxol-5-yl)-N-(5-methyl-4-(1-(2-methylbenzoyl)-2,3-dihydroindol-5-yl)-1,3-thiazol-2-yl)acetamide inhibits the reaction [evodiamine inhibits the reaction [T-2 Toxin results in decreased expression of TJP1 protein]] (PMID 39305878)

Effects on cell and tissue processes:
- 2-(1,3-benzodioxol-5-yl)-N-(5-methyl-4-(1-(2-methylbenzoyl)-2,3-dihydroindol-5-yl)-1,3-thiazol-2-yl)acetamide inhibits the reaction [evodiamine inhibits the reaction [[T-2 Toxin results in increased reactive oxygen species metabolic process] which results in increased abundance of Reactive Oxygen Species]], in Jejunum, Cell Line, Intracellular Space (PMID 39305878)
